FABP5 (fatty acid binding protein 5 (psoriasis-associated))
Signalling relations curated in SPIKE. Organism: Homo sapiens.

Interacts with: TRAF6 (Y2H) [PMID 17145710]; EPB41 (Y2H) [PMID 17145710]; EIF1B (Y2H) [PMID 17145710]; RIPK2 (Y2H) [PMID 17145710]; HNF1A (Y2H) [PMID 17145710]; S100A7 (IP) [PMID 16189514]; CSH1 (Y2H) [PMID 17145710]; IKBKE (Y2H) [PMID 17145710]; AURKA (Y2H) [PMID 17145710, 17353931]; MCC (Y2H) [PMID 17145710]; ATG5 (Y2H) [PMID 17145710]; PRKAB1 (Y2H) [PMID 17145710]; CDK2 (Y2H) [PMID 17145710]; VHL (Y2H) [PMID 17145710]